AAL 881
Homo sapiens, Comparative Toxicogenomics Database, MeSH C514876

Interactions in context:
- AAL 881 inhibits the reaction [Particulate Matter affects the localization of MAPK1 protein modified form] (PMID 19337515)
- AAL 881 inhibits the reaction [Particulate Matter affects the localization of MAPK3 protein modified form] (PMID 19337515)
- AAL 881 inhibits the reaction [Particulate Matter results in increased expression of MMP1 mRNA polymorphism] (PMID 19337515)
- AAL 881 inhibits the reaction [Particulate Matter results in increased secretion of MMP1 protein] (PMID 19337515)
